Ortholog: polyene macrolide polyketide synthase, loading module
KEGG ortholog K16382
Symbol: amphA, nysA

Pathways
  Type I polyketide structures (map01052)
